Pathway figure: Proteins interacting at the FSHR and their role in signaling
Paper: Mapping the Follicle-Stimulating Hormone-Induced Signaling Networks. Pauline Gloaguen, et al. Front Endocrinol (Lausanne). 2011;2:45. PMC3364461, F5

Caption: Proteins interacting at the FSHR and their role in signaling. A number of proteins have been reported to interact with the FSHR and to impact on FSH-induced signaling pathways. These include 14-3-3τ, FoxO1, and APPL1, the latter two being involved in the control of the PI3K/Akt pathway downstream of the FSHR.
